MNXR198291: L-fucose isomerase

Reaction: D-ribulose (MNXM1371690) = D-arabinose (MNXM544)
Mass and charge balanced.
Compounds:
- D-ribulose (MNXM1371690; chebi:17173), C5H10O5, charge 0, SMILES O=C(CO)[C@H](O)[C@H](O)CO
- D-arabinose (MNXM544; chebi:46994), C5H10O5, charge 0, SMILES OC1OC[C@@H](O)[C@@H](O)[C@@H]1O
EC numbers: 5.3.1.3 (D-arabinose isomerase)

The same reaction in each source database:
- BiGG ARABDI (L-fucose isomerase): D-Ribulose = D Arabinose C5H10O5
- MetaCyc DARABISOM-RXN: D-arabinopyranose <=> D-ribulose
- Rhea 13849: D-arabinose = D-ribulose
